Possible Homo sapiens genes, matched automatically to the figure's text: CD44, CXCR4, HDAC5, CTNNB1, SMAD5, SMAD1, NANOG

Caption: The signalling pathway of renal tumour-propagating cell membrane markers and “cancer stem cell” markers
Paper: Biology of renal tumour cancer stem cells applied in medicine. Damian Matak, et al. Contemp Oncol (Pozn). 2015;19(1A):A44-A51. PMC4322535, F3
Pathway figure: Signalling pathway of renal tumour-propagating cell membrane markers and “cancer stem cell” markers
